Pathway figure: Inflammatory mechanisms involved in Fabry disease
Paper: Fabry Disease Beyond Storage: The Role of Inflammation in Disease Progression. Giuseppa Biddeci, et al. Int J Mol Sci. 2025 Aug;26(15). PMC12346724, F4
Candidate Homo sapiens genes, from OCR of the figure and alias matching: TLR4, IL6, NLRP3

Caption: Inflammatory mechanisms involved in Fabry disease. Lysosomal dysfunction resulting from α-galactosidase A (α-Gal A) deficiency leads to the accumulation of glycosphingolipids, primarily globotriaosylceramide (Gb3) and its deacylated form globotriaosylsphingosine (lyso-Gb3). This accumulation triggers several inflammatory pathways. In the innate immune system activation, Gb3 and lyso-Gb3 activate the toll-like receptor 4 (TLR4) and nuclear factor-kappa B (NF-κB) signaling pathway, promoting the release of pro-inflammatory cytokines such as tumor necrosis factor-alpha (TNF-α), interleukin-1 beta (IL-1β), and interleukin-6 (IL-6). NOD-, LRR- and pyrin domain-containing protein 3 (NLRP3) inflammasome activation and complement system dysregulation further amplify the inflammatory response. Furthermore, Gb3 accumulation induces persistent endoplasmic reticulum (ER) stress and unfolded protein response (UPR), which contributes to cytokine release and apoptosis. Autophagy impairment leads to increased production reactive oxygen species (ROS) and further inflammasome activation. Additionally, endothelial dysfunction, characterized by NF-κB activation and upregulation of vascular endothelial growth factor A (VEGF-A) and cell adhesion molecules (CAMs), promotes vascular inflammation. These interconnected mechanisms promote chronic inflammation and contribute to organ damage in FD. Abbreviations: MAPK, mitogen-activated protein kinase; COX-2, cyclooxygenase-2
